Relations of Homo sapiens DHRS4-AS1 in Comparative Toxicogenomics Database, through Pathway Commons
Gene-to-gene relations here were derived automatically, often by joining two papers through a shared chemical. They need not mean that one gene acts on the other.

DHRS4-AS1 has its expression controlled by INS [PMID 28628672]; NOG [PMID 27188386].
DHRS4-AS1 is affected by 3-isobutyl-1-methyl-7H-xanthine [PMID 28628672]; 4,4'-sulfonyldiphenol [PMID 28628672]; 5-aza-2'-deoxycytidine [PMID 23300844]; acrylamide [PMID 32763439]; aflatoxin B1 [PMID 27153756]; benzo[a]pyrene [PMID 32234424]; cisplatin [PMID 23300844]; dexamethasone [PMID 28628672]; dorsomorphin [PMID 27188386]; doxorubicin [PMID 29803840]; ethyl methanesulfonate [PMID 23649840]; hydralazine [PMID 17183730]; indometacin [PMID 28628672]; lead(0) [PMID 19921347]; leflunomide [PMID 28988120]; phenylmercury acetate [PMID 27188386]; propofol [PMID 35238236]; valproic acid [PMID 17183730, 25979313].